MNXR138022: Alkyl glycerol phosphate acyltransferase

Reaction: 1-alkyl 2-acylglycerol 3-phosphate (MNXM1107283) + H2O (WATER) = R total 2 position (MNXM739609) + a 1-O-alkylglycerone 3-phosphate (MNXM741068)
Not balanced or not checked.

The same reaction in each source database:
- BiGG AGLPT (Alkyl glycerol phosphate acyltransferase): H2O H2O + 1-alkyl 2-acylglycerol 3-phosphate = H+ + R total 2 position + 1-alkylglycerol 3-phosphate (homo sapiens)
